The Folate Receptor (FR) Family (TC 9.B.92)
===========================================

Transporter Classification Database family. Class 9: Incompletely Characterized Transport Systems; subclass 9.B: Putative transport proteins.

Folate receptor proteins have been implicated in folate transport (Yasuda et al., 2008). They are homologous to riboflavin binding proteins (e.g., BAA08709). FRα of humans is 257 aas long with N- and C-terminal TMSs. Retbindins (EDC10974; 247aas) are also in this family.